A compound

[Properties]
- Formula: C12H11N3
- Exact mass: 197.0953
- Mol weight: 197.2358

This compound is Trp-P-2.
KEGG compound C14416
Also called: 3-Amino-1-methyl-5H-pyrido[4,3-b]indole

[Cross-references]
- CAS: 62450-07-1
- PubChem: 17395416
- ChEBI: 34328
- NIKKAJI: J1.109F
